Regulon: BceR regulon
Species: Geobacillus kaustophilus HTA426
Database: RegPrecise 3
Biological process: Bacitracin resistance
Effector: BceS, sensor histidine kinase (bacitracin)
Regulator family: OmpR
Regulator locus tag: GK2340
Regulog: BceR - Bacillales
Regulator type: Transcription factor
Regulation mode: activator
Size: 2 genes in 1 operons
Method: comparative genomics reconstruction; positions are relative to the first gene's start codon

Regulated operons:
- bceA-bceB. Site: TGTGAC-(5)-TGTCAC at -98 (score 7.9). Genes: bceA (GK2342): ABC transporter involved in bacitracin resistance (ATP-binding protein); bceB (GK2343): ABC transporter involved in bacitracin resistance (permease).
